Caption: Factors regulating NAD+ metabolism and autophagy. Nutrient signaling pathways (lower box) that affect both NAD+ metabolism and autophagy: TOR, PKA, PHO, Snf1/AMPK, Mac1/Cu2+, and acetyl-CoA. Acetylation by proteins (upper box) that affect both NAD+ metabolism and autophagy: NatB, Rpd3, Sir2, and Hst1 using acetyl-CoA. Arrows between autophagy (left) and NAD+ metabolism (right) indicate interplay between pathways. Arrows between Acetylation and Nutrient Signaling indicate that regulation of nutrient signaling pathways by acetylation and regulation of acetylation factors by nutrient signaling pathways
Paper: NAD+ Homeostasis and Autophagy: Integrated Control Through Nutrient Signaling in Yeast and Mammals. Matilda McDaniel, et al. Cells. 2025 Oct;14(19). PMC12523741, F3
Pathway figure: Factors regulating NAD+ metabolism and autophagy
